Organism: Homo sapiens

Complexes listed under this subunit:
[this subunit] x3 [PDB; PDB:3d66, PDB:5hvg, PDB:3d68, PDB:3d67]

Subunit: CPB2